MNXR167127: reaction in the MetaNetX namespace

Reaction: (5Z,8Z,11Z,14Z)-eicosatetraenoyl-CoA + 1-hexadecanoyl-sn-glycero-3-phosphoethanolamine = 1-hexadecanoyl-2-(5Z,8Z,11Z,14Z-eicosatetraenoyl)-sn-glycero-3-phosphoethanolamine + CoA
Mass and charge balanced.

The same reaction in each source database:
- Rhea 36023: 1-hexadecanoyl-sn-glycero-3-phosphoethanolamine + (5Z,8Z,11Z,14Z)-eicosatetraenoyl-CoA = 1-hexadecanoyl-2-(5Z,8Z,11Z,14Z-eicosatetraenoyl)-sn-glycero-3-phosphoethanolamine + CoA
